Organism: Thymus caespititius (Cretan thyme) (Origanum caespititium)

Member: Gamma-terpinene synthase, chloroplastic, gene TPS2, UniProt R4JND9, EC 4.2.3.114
  (2E)-geranyl diphosphate => gamma-terpinene + diphosphate [RHEA:32559] PMID:23624978
  Cofactors: Mn(2+), Mg(2+)
  Location: Plastid, chloroplast
  Evidence for the pathway: experimental (PMID:23624978)
Member: Gamma-terpinene synthase, chloroplastic, gene TPS2, UniProt R4JGL8, EC 4.2.3.114
  (2E)-geranyl diphosphate => gamma-terpinene + diphosphate [RHEA:32559] PMID:23624978
  Cofactors: Mn(2+), Mg(2+)
  Location: Plastid, chloroplast
  Evidence for the pathway: experimental (PMID:23624978)
Member: Gamma-terpinene synthase, chloroplastic, gene TPS2, UniProt R4JQT5, EC 4.2.3.114
  (2E)-geranyl diphosphate => gamma-terpinene + diphosphate [RHEA:32559] PMID:23624978
  Cofactors: Mn(2+), Mg(2+)
  Location: Plastid, chloroplast
  Evidence for the pathway: experimental (PMID:23624978)
Member: Alpha-terpineol synthase, chloroplastic, gene TPS5, UniProt R4JJJ1, EC 4.2.3.-
  (2E)-geranyl diphosphate + H2O => (S)-alpha-terpineol + diphosphate [RHEA:32551] PMID:23624978
  (2E)-geranyl diphosphate + H2O => (R)-alpha-terpineol + diphosphate [RHEA:32555] PMID:23624978
  Cofactors: Mn(2+), Mg(2+)
  Location: Plastid, chloroplast
  Evidence for the pathway: experimental (PMID:23624978)
Member: Alpha-terpineol synthase, chloroplastic, gene TPS5, UniProt R4JQS2, EC 4.2.3.-
  (2E)-geranyl diphosphate + H2O => (S)-alpha-terpineol + diphosphate [RHEA:32551] PMID:23624978
  (2E)-geranyl diphosphate + H2O => (R)-alpha-terpineol + diphosphate [RHEA:32555] PMID:23624978
  Cofactors: Mn(2+), Mg(2+)
  Location: Plastid, chloroplast
  Evidence for the pathway: experimental (PMID:23624978)

Pathway: terpenoid biosynthesis (secondary metabolite biosynthesis) in Thymus caespititius (Cretan thyme) (Origanum caespititium).
